EC 1.5.3.16: spermine oxidase (BRENDA) (part 1 of 3)
Reaction: spermine + O2 + H2O = spermidine + 3-aminopropanal + H2O2
Class: Oxidoreductases > Acting on the CH-NH group of donors > With oxygen as acceptor
Synonyms: AtPAO1, AtPAO4, AtPAO5, EC 1.5.3.11, Fms1 protein, GhPAO, hSMO, MmSMO, mSMO, mSMOalpha, mSMOmu, PAO, PAO1, PAO4, PAO5, PAO6, PAO7, PAOh1, PAOh1/SMO, SelPAO5, SMO, SMO(PAOh1), SMO/PAOh1, SMO5, SMOX, spermine oxidase, Spm oxidase, thermospermine oxidase
BRENDA pathways: alanine metabolism; polyamine pathway
KEGG pathways: Arginine and proline metabolism; Pantothenate and CoA biosynthesis; beta-Alanine metabolism
MetaCyc pathways: beta-alanine biosynthesis IV; spermine and spermidine degradation I; spermine and spermidine degradation III

Wang, Y.; Devereux, W.; Woster, P.M.; Stewart, T.M.; Hacker, A.; Casero, R.A., Jr. Cloning and characterization of a human polyamine oxidase that is inducible by polyamine analogue exposure (2001), Cancer Res., 61, 5370-5373.
Organisms: Homo sapiens
Protein: SMOX (Q9NWM0)
Natural substrates and products: PAOh1 is upregulated in response to polyamine analogue exposure. N1,N11-bis(ethyl)norspermine results in 5fold induction of PAO mRNA and a more than 3-fold induction of PAO activity
Substrates and products: spermine + O2 + H2O -> ?
Inhibitors (-): N1,N4-bis(2,3-butadienyl)-1,4-butanediamine (i.e. MDL72527)
KM: 0.018 mM for spermine (37°C)
Subunits: x * 62000, SDS-PAGE
Molecular weight: 62000 Da (x * 62000, SDS-PAGE)
Names used: PAOh1

Landry, J.; Sternglanz, R. Yeats Fms1 is a FAD-utilizing polyamine oxidase (2003), Biochem. Biophys. Res. Commun., 303, 771-776.
Organisms: Saccharomyces cerevisiae
Substrates and products: N1-acetylspermidine + O2 + H2O -> putrescine + ?; N1-acetylspermine + O2 + H2O -> N1-acetylspermidine + 3-aminopropanal + H2O2; N8-acetylspermidine + O2 + H2O -> 1,3-diaminopropane + ?; spermine + O2 + H2O -> spermidine + 3-aminopropanal + H2O2
Cofactors: FAD
KM: 0.00158 mM for N1-acetylspermine (pH 9.0, 20°C); 0.01 mM for spermine (pH 9.0, 20°C); 0.027 mM for N8-Acetylspermidine (pH 9.0, 20°C); 0.066 mM for N1-acetylspermidine (pH 9.0, 20°C)
kcat: 22.4 s-1 for N8-Acetylspermidine (pH 9.0, 20°C); 47 s-1 for N1-acetylspermine (pH 9.0, 20°C); 165 s-1 for spermine (pH 9.0, 20°C); 684 s-1 for N1-acetylspermidine (pH 9.0, 20°C)
kcat/KM: 841 mM-1 s-1 for N8-Acetylspermidine (pH 9.0, 20°C); 10400 mM-1 s-1 for N1-acetylspermidine (pH 9.0, 20°C); 16500 mM-1 s-1 for spermine (pH 9.0, 20°C); 29800 mM-1 s-1 for N1-acetylspermine (pH 9.0, 20°C)
Cloning: FMS1 gene cloned in frame with a C-terminal 6x His tag and expressed as a recombinant protein in Escherichia coli
Purification: recombinant protein purified by affinity chromatography and extensive dialysis
Names used: Fms1 protein

Wang, Y.; Murray-Stewart, T.; Devereux, W.; Hacker, A.; Frydman, B.; Woster, P.M.; Casero, R.A.Jr. Properties of purified human polyamine oxidase, PAOh1/SMO (2003), Biochem. Biophys. Res. Commun., 304, 605-611.
Organisms: Homo sapiens
Protein: SMOX (Q9NWM0)
Substrates and products: no activity with spermidine. No oxidation of N1,N11-bis(ethyl)norspemine, N1-ethyl-N11-(cyclopropyl)methyl-4,8,diazaundecane, N1-ethyl-N11-(cycloheptyl)methyl-4,8,diazaundecane, (S)-N1-(2-methyl-1-butyl)-N11-ethyl-4,8,diazaundecane, SL-11144, SL-11150, SL-11156 and SL-11093; N1-acetylspermine + O2 + H2O -> ? (weak activity); spermine + O2 + H2O -> ?
Inhibitors (-): no inhibition by N1-ethyl-N11-(cycloheptyl)methyl-4,8,diazaundecane; N1,N4-bis(2,3-butadienyl)-1,4-butanediamine (i.e. MDL72527, 0.25 mM, more than 95% inhibition); SL-11144 (potent inhibitor of PAOh1/SMO, IC50 below 0.01 mM); SL-11150 (potent inhibitor of PAOh1/SMO, IC50 below 0.01 mM); SL-11158 (potent inhibitor of PAOh1/SMO, IC50 below 0.01 mM)
KM: 0.00163 mM for spermine (37°C, pH 8.0); 0.051 mM for N1-acetylspermine (37°C, pH 8.0)
Subunits: x * 64000, SDS-PAGE
Molecular weight: 64000 Da (x * 64000, SDS-PAGE)
Purification: recombinant enzyme
Renaturation: protein is first purified from the cell lysate under denaturing conditions and renatured by dialysis against decreasing concentrations of urea
Names used: PAOh1/SMO

Bianchi, M.; Polticelli, F.; Ascenzi, P.; Botta, M.; Federico, R.; Mariottini, P.; Cona, A. Inhibition of polyamine and spermine oxidases by polyamine analogues (2006), FEBS J., 273, 1115-1123.
Organisms: Mus musculus
Substrates and products: spermine + O2 + H2O -> ?
Inhibitors (-): guazatine; MDL72527; no inhibition at pH 8.5: 1,8-diaminooctane, 1,12-diaminododecane (inhibitor of polyamine oxidase). Comparative study on murine PAO (mPAO) and SMO (mSMO) inhibition. The different behaviour displayed by 1,12-diaminododecane towards mPAO and mSMO reveals the occurrence of basic differences in the ligand binding mode of the two enzymes, the first enzyme interacting mainly with substrate secondary amino groups and the second one with substrate primary amino groups The data provide the basis for the development of novel and selective inhibitors able to discriminate between mammalian SMO and PAO activities; N-prenylagmatine
Ki: 0.0004 mM for guazatine (pH 8.5, 25°C); 0.046 mM for N-prenylagmatine (pH 8.5, 25°C); 0.063 mM for MDL72527 (pH 8.5, 25°C)
Cloning: expression in Escherichia coli
Purification: recombinant enzyme
Names used: mSMO; spermine oxidase

Tavladoraki, P.; Rossi, M.N.; Saccuti, G.; Perez-Amador, M.A.; Polticelli, F.; Angelini, R.; Federico, R.; Plant Physiol. 141, 1519-1532 (2006) Heterologous expression and biochemical characterization of a polyamine oxidase from Arabidopsis involved in polyamine back conversion
Organisms: Arabidopsis thaliana
Protein: PAO1 (Q9FNA2)
Natural substrates and products: no activity with spermidine; spermine + O2 + H2O -> spermidine + 3-aminopropanal + H2O2 (enzyme is involved in a polyamine back-conversion pathway)
Substrates and products: N1-acetylspermine + O2 + H2O -> spermidine + 3-acetamidopropanal + H2O2; norspermine + O2 + H2O -> ?; spermine + O2 + H2O -> spermidine + 3-aminopropanal + H2O2
Cofactors: FAD (all FAD molecules in the purified enzyme are catalytically active)
Inhibitors (-): 1,12-diaminododecane; 1,8-diaminooctane; agmatine; guazatine; MDL72527; N-prenylagmatine; spermidine
Ki: 0.0007 mM for guazatine (pH 8.0, substrate: spermine); 0.004 mM for N-prenylagmatine (pH 8.0, substrate: spermine); 0.0117 mM for 1,12-diaminododecane (pH 8.0, substrate: spermine); 0.1373 mM for MDL72527 (pH 8.0, substrate: spermine); 0.147 mM for agmatine (pH 8.0, substrate: spermine); 0.293 mM for 1,8-diaminooctane (pH 8.0, substrate: spermine); 0.546 mM for spermidine (pH 8.0, substrate: spermine)
KM: 0.09 mM for norspermine (pH 8.0); 0.11 mM for spermine (pH 8.0); 0.47 mM for N1-acetylspermine (pH 8.0)
kcat: 0.2 s-1 for N1-acetylspermine (pH 8.0); 2.7 s-1 for spermine (pH 8.0); 6.9 s-1 for norspermine (pH 8.0)
pH optimum: 8 (substrate: spermine or norspermine)
pH range: 7-9 (pH 7: about 60% of maximal activity, pH 9.0: about 60% of maximal activity, substrate: spermine); 7-9 (pH 7: about 80% of maximal activity, pH 9.0: about 60% of maximal activity, substrate: norspermine)
Cloning: AtPAO1 cDNA is isolated and cloned in a vector for heterologous expression in Escherichia coli
Purification: recombinant protein
Names used: AtPAO1

Bellelli, A.; Cavallo, S.; Nicolini, L.; Cervelli, M.; Bianchi, M.; Mariottini, P.; Zelli, M.; Federico, R. Mouse spermine oxidase: a model of the catalytic cycle and its inhibition by N,N1-bis(2,3-butadienyl)-1,4-butanediamine (2004), Biochem. Biophys. Res. Commun., 322, 1-8.
Organisms: Mus musculus
Protein: Smox (Q99K82)
Substrates and products: no activity with spermidine and putrescine; spermine + O2 + H2O -> ? (the mMSO catalytic mechanism is consistent with a simple four-step kinetic scheme. The enzyme is unable to oxidize other free or acetylated polyamines)
Cofactors: FAD (non-covalently bound to the enzyme)
Inhibitors (-): N,N1-bis(2,3-butadienyl)-1,4-butanediamine (i.e. MDL72527, competitive. If incubated for longer times, MDL72527 yields irreversible inhibition of the enzyme with a half-life of 15 min at 0.1 mM MDL72527)
Ki: 0.063 mM for N,N1-bis(2,3-butadienyl)-1,4-butanediamine
KM: 0.17 mM for spermine
kcat: 4.8 s-1 for spermine
Specific activity: 5 µmol/min/mg
Subunits: x * 63000, SDS-PAGE
Molecular weight: 63000 Da (x * 63000, SDS-PAGE)
pH optimum: 8.5
Cloning: expression in Escherichia coli BL21 DE3
Purification: recombinant enzyme
Names used: mSMO; spermine oxidase

Müller, S.; Walter, R.D. Purification and characterization of polyamine oxidase from Ascaris suum (1992), Biochem. J., 1283, 75-80.
Organisms: Ascaris suum
Substrates and products: benzylamidine + O2 + H2O -> ?; N-acetylated polyamines and diamines, e.g. Nl-acetylspermidine, N8-acetylspermidine, N-acetylspermine, N1,N12-diacetylspermine, putrescine, cadaverine and histamine, are not accepted as substrates. Bis(benzyl)polyamines, such as MDL 27695 and MDL 27391, are not substrates; norspermidine + O2 + H2O -> ?; norspermine + O2 + H2O -> ?; spermidine + O2 + H2O -> putrescine + 3-aminopropanal + H2O2; spermine + O2 + H2O -> spermidine + 3-aminopropanal + H2O2; tryptamine + O2 + H2O -> ?
Cofactors: FAD
Metals and ions: copper and iron are not cofactors
Inhibitors (-): dithioerythritol (up to 0.010 mM increase the enzyme activity, higher concentrations inhibited it); dithiothreitol (up to 0.010 mM increase the enzyme activity, higher concentrations inhibited it); Iproniazid (0.01 mM, 87% inhibition); isoniazid (0.01 mM, 81% inhibition); MDL 27391; MDL 27695; the polyamine oxidase inhibitor MDL 72527 has no effect on the parasite polyamine oxidase activity; NEM (0.01 mM, 85% inhibition)
Ki: 0.02 mM for MDL 27695 (pH 8.5, 37°C)
KM: 0.35 mM for spermine (pH 8.5, 37°C); 0.66 mM for spermidine (pH 8.5, 37°C); 1.6 mM for benzylamidine (pH 8.5, 37°C); 2 mM for norspermine (pH 8.5, 37°C); 2.5 mM for tryptamine (pH 8.5, 37°C); 5 mM for norspermidine (pH 8.5, 37°C)
Specific activity: 2.3 µmol/min/mg
Subunits: x * 66000, SDS-PAGE
Molecular weight: 66000 Da (x * 66000, SDS-PAGE)
pH optimum: 8.5
pI: 7.8 (isoelectric focusing)
Thermal stability: 30 °C (complete loss of activity after 60 min); 37 °C (complete loss of activity after 30 min); 42 °C (complete loss of activity after 20 min); 56 °C (complete loss of activity after 10 min)
Storage: -20°C, stable for 2 days minimal loss of activity, complete loss of enzyme activity after 14 days

Vujcic, S.; Diegelman, P.; Bacchi, C.J.; Kramer, D.L.; Porter, C.W. Identification and characterization of a novel flavin-containing spermine oxidase of mammalian cell origin (2002), Biochem. J., 367, 665-675.
Organisms: Homo sapiens, Mus musculus
Protein: SMOX (Q9NWM0) [Homo sapiens]; Smox (Q99K82) [Mus musculus]
Natural substrates and products: spermine + O2 + H2O -> spermidine + 3-aminopropanal + H2O2 (SMO may contribute to beta-alanine production via aldehyde dehydrogenase conversion of 3-aminopropanal) [Homo sapiens]
Substrates and products: no activity with: spermidine, N1,N12-diacetylspermine, N1,N12-diethylspermine, N1,N14-diethylhomospermine, MDL-72527, N1,N11-diethylnorspermine [Homo sapiens]; N1-acetylspermine + O2 + H2O -> ? (very poor substrate) [Homo sapiens]; N1-monoethylspermine + O2 + H2O -> spermidine + ? (98% of the activity with spermine) [Homo sapiens]; spermine + O2 + H2O -> spermidine + 3-aminopropanal + H2O2 [Homo sapiens]; spermine + O2 + H2O -> spermidine + 3-aminopropanal + H2O2 (strongly favours spermine over N1-acetylspermine, fails to act on N1-acetylspermidine, spermidine or the preferred PAO substrate, N1,N12-diacetylspermine) [Mus musculus]
Cofactors: FAD [Mus musculus, Homo sapiens]
Inhibitors (-): MDL-72527 (0.2 mM, 41% inhibition) [Homo sapiens]; N1,N11-diethylnorspermine (0.2 mM, 21% inhibition) [Homo sapiens]; N1,N12-diethylspermine (0.2 mM, 15% inhibition) [Homo sapiens]; N1,N14-diethylhomospermine (0.2 mM, 49% inhibition) [Homo sapiens]; N1-(n-octanesulfonyl)spermine (0.2 mM, 86% inhibition) [Homo sapiens]; spermidine (0.2 mM, 41% inhibition) [Homo sapiens]
Source tissue: breast cancer cell [Mus musculus]
pH optimum: 9.5 [Homo sapiens]
Cloning: cDNA is transiently transfected into HEK-293 cells [Mus musculus, Homo sapiens]

Wang, Y.; Hacker, A.; Murray-Stewart, T.; Fleischer, J.G.; Woster, P.M. Induction of human spermine oxidase SMO(PAOh1) is regulated at the levels of new mRNA synthesis, mRNA stabilization and newly synthesized protein (2005), Biochem. J., 386, 543-547.
Organisms: Homo sapiens
Natural substrates and products: the major level of control of SMO(PAOh1) expression in response to polyamine analogues exposure is at the level of mRNA
Substrates and products: spermine + O2 + H2O -> ?
Source tissue: A-549 cell
Names used: SMO(PAOh1); spermine oxidase

Amendolaa, R.; Bellini, A.; Cervelli, M.; Deganc, P.; Marcoccid, L.; Martinie, F.; Mariottini, P. Direct oxidative DNA damage, apoptosis and radio sensitivity by spermine oxidase activities in mouse neuroblastoma cells (2005), Biochim. Biophys. Acta, 1755, 15-24.
Organisms: Mus musculus
Protein: Smox (Q99K82)
Natural substrates and products: spermine oxidase activity is a direct oxidative stress inducer of DNA damage, thus rendering cells more sensitive to radiation and apoptosis
Substrates and products: spermine + O2 + H2O -> spermidine + 3-aminopropanal + H2O2
Inhibitors (-): MDL 72527
Localisation: nucleus
Source tissue: neuroblastoma cell
Names used: mSMOalpha; mSMOmu

Bianchi, M.; Bellini, A.; Cervelli, M.; Degan, P.; Narcocci, L.; Martini, F; Scatteia, M.; Mariottini, P.; Amendola, R. Chronic sub-lethal oxidative stress by spermine oxidase overactivity induces continuous DNA repair and hypersensitivity to radiation exposure (2007), Biochim. Biophys. Acta, 1773, 774-783.
Organisms: Mus musculus
Natural substrates and products: spermine oxidase overactivity can deliver sublethal chronic DNA damage and repair without affecting transcriptional and enzymatic levels of the PA key regulatory enzymes ornithine decarboxylase and spermidine/spermine N1-acetyltransferase
Source tissue: N18TG2 cell
Names used: mSMO; spermine oxidase

Babbar, N.; Casero, R.A. Tumor necrosis factor-alpha increases reactive oxygen species by inducing spermine oxidase in human lung epithelial cells: a potential mechanism for inflammation-induced carcinogenesis (2006), Cancer Res., 66, 11125-11130.
Organisms: Homo sapiens
Natural substrates and products: TNF-alpha exposure leads to the induction of SMO/PAOh1, which produces sufficient H2O2 to result in potentially mutagenic DNA damage and presents a molecular mechanism by which general inflammation can contribute directly to the development of cancer
Substrates and products: spermine + O2 + H2O -> ?
Source tissue: BEAS-2B cell
Names used: SMO/PAOh1; spermine oxidase

Cervelli, M.; Bellini, A.; Bianchi, M.; Marcocci, L.; Nocera, S.; Polticelli, F.; Federico, R.; Amendola, R.; Mariottini, P. Mouse spermine oxidase gene splice variants. Nuclear subcellular localization of a novel active isoform (2004), Eur. J. Biochem., 760, 760-770.
Organisms: Mus musculus
Protein: Smox (Q99K82) (adult male DBA2 mice)
Substrates and products: spermine + O2 + H2O -> ? (purified isoform mSMOmu oxidizes specifically spermine and is not active on spermidine, N1-acetylspermidine and N1-acetylspermine)
KM: 0.15 mM for spermine (pH 8.5, isoform mSMOmu)
kcat: 2.5 s-1 for spermine (pH 8.5, isoform mSMOmu)
Localisation: cytoplasm (isoform mSMOmu is present in both nuclear and cytoplasmic compartments in N18TG2 cells); nucleus (isoform mSMOmu is present in both nuclear and cytoplasmic compartments in N18TG2 cells)
Source tissue: brain (splice variant mSMO); cerebellum (splice variant mSMO); heart (splice variant mSMO); intestine (poor activity, splice variant mSMO); kidney (splice variant mSMO); liver (poor activity, splice variant mSMO); lung (poor activity, splice variant mSMO); skeletal muscle (splice variant mSMO); spleen (poor activity, splice variant mSMO); testis (splice variant mSMO)
pH optimum: 8.5
Cloning: mSMO splice variants, expression in Escherichia coli and in in murine neuroblastoma N18TG2 cells
Purification: recombinantly expressed mSMO isoforms
Names used: mSMO; mSMOmu (splice variant); spermine oxidase

Bianchi, M.; Amendola, R.; Federico, R.; Polticelli, F.; Mariottin, P. Two short protein domains are responsible for the nuclear localization of the mouse spermine oxidase mu isoform (2005), FEBS J., 272, 3052-3059.
Organisms: Mus musculus
Protein: Smox (Q99K82)
Substrates and products: spermine + O2 + H2O -> ? (mutant mSMOmuDELTA (with a deletion of the nuclear domain A) is not active on spermidine, N1-acetylspermidine or N1-acetylspermine)
KM: 0.22 mM for spermine (pH 8.5, mutant mSMOmuDELTA (with a deletion of the nuclear domain A))
kcat: 0.0208 s-1 for spermine (pH 8.5, mutant mSMOmuDELTA (with a deletion of the nuclear domain A))
Localisation: cytosol (splice variant mSMOmu is present in both nuclear and cytoplasmic compartments, two short protein domains are responsible for the nuclear localization of splice variant mSMOmu); nucleus (splice variant mSMOmu is present in both nuclear and cytoplasmic compartments, two short protein domains are responsible for the nuclear localization of splice variant mSMOmu)
Variants: purified mutant mSMOmuDELTA (with a deletion of the nuclear domain A) exhibits biochemical properties very similar to that of mSMOalpha and mSMOmu, in particular a pH optimum of 8.5 in 0.1 m Na-phosphate buffer, a Km value of 0.222 mM and a kcat value of 0.0208 per sec. Removal of the nuclear domain amino acid region abolishes proper nuclear targeting of the mSMOmu isoform
pH optimum: 8.5 (mutant mSMOmuDELTA (with a deletion of the nuclear domain))
Cloning: expression of mutant mSMOmuDELTA (with a deletion of the nuclear domain) in Escherichia coli
Purification: recombinantly produced mSMOmuDELTA (with a deletion of the nuclear domain)
Names used: mSMOmu (splice variant)

Murray-Stewart, T.; Wang, Y.; Goodwin, A.; Hacker A.; Meeker, A.; casero, R.A. Nuclear localization of human spermine oxidase isoforms - possible implications in drug response and disease etiology (2008), FEBS J., 275, 2795-2806.
Organisms: Homo sapiens
Protein: SMOX (Q9NWM0)
Substrates and products: SMO/PAOh1 exhibits no oxidase activity when using N1,N12-diacetylspermine, N1-acetylspermidine, N8-acetylspermidine, spermidine, or the polyamine analogues, bis(ethyl)norspermine or N1-ethyl-N11-(cyclopropyl)methyl-4,8,diazaundecane; splice variant SMO5 exhibits no oxidase activity when using N1,N12-diacetylspermine, N1-acetylspermidine, N8-acetylspermidine, spermidine, or the polyamine analogues, bis(ethyl)norspermine or N1-ethyl-N11-(cyclopropyl)methyl-4,8,diazaundecane; N1-acetylspermine + O2 + H2O -> ? (less than 10% of the activity with spermine, SMO/PAOh1); N1-acetylspermine + O2 + H2O -> ? (less than 10% of the activity with spermine, splice variant SMO5); spermine + O2 + H2O -> ? (exhibits a strong preference for spermine as the primary substrate over all other naturally occurring polyamines, SMO/PAOh1); spermine + O2 + H2O -> ? (exhibits a strong preference for spermine as the primary substrate over all other naturally occurring polyamines, splice variant SMO5)
KM: 0.0005 mM for spermine (splice variant SMO5); 0.0006 mM for spermine (SMO/PAOh1)
kcat: 0.28 s-1 for N1-acetylspermine (SMO/PAOh1); 0.28 s-1 for N1-acetylspermine (splice variant SMO5); 3.11 s-1 for spermine (splice variant SMO5); 7.55 s-1 for spermine (SMO/PAOh1)
Localisation: cytosol (SMO/PAOh1); cytosol (SMO5); nucleus (SMO/PAOh1); nucleus (SMO5)
Subunits: x * 61900, SMO/PAOh1, SDS-PAGE; x * 65000, SMO5, SDS-PAGE
Molecular weight: 61900 Da (x * 61900, SMO/PAOh1, SDS-PAGE); 65000 Da (x * 65000, SMO5, SDS-PAGE)
Cloning: SMO/PAOh1 cDNA is subcloned into the pET15b bacterial expression vector, expression in Escherichia coli. NCI-H157 human non-small cell lung carcinoma cells are stably transfected, and individual clones selected that overexpress the enzyme; SMO5 cDNA is subcloned into the pET15b bacterial expression vector, expression in Escherichia coli. NCI-H157 human non-small cell lung carcinoma cells are stably transfected, and individual clones selected that overexpress the enzyme
Purification: recombinant enzyme, SMO/PAOh1; recombinant enzyme, SMO5
Names used: SMO/PAOh1; SMO5 (splice variant protein); spermine oxidase

Cervelli, M.; Fratini, E.; Amendola, A.; Bianchi, M.; Signori, E.; Ferraro, E.; Lisi, A.; Federico, R.; Marcocci, L.; Mariottini, P. Increased spermine oxidase (SMO) activity as a novel differentiation marker of myogenic C2C12 cells (2009), Int. J. Biochem. Cell Biol., 41, 934-944.
Organisms: Mus musculus
Substrates and products: spermine + O2 + H2O -> ?
Expression: up-regulated (SMO transcript accumulation and enzymatic activity increase during C2C12 cell differentiation and correlate with the decrease of spermine content)
Localisation: cytoplasm (SMOalpha splice variant protein, exclusively in cytoplasm); nucleus (SMOmu splice variant); nucleus (SMOmy splice variant protein)
Source tissue: C2C12 cell; C2C12 cell (SMO transcript accumulation and enzymatic activity increases during C2C12 cell differentiation and correlates with the decrease of spermine content. Increased spermine oxidase (SMO) activity is a differentiation marker of myogenic C2C12 cells)
Names used: SMO

Cervelli, M.; Polticelli, F.; Federico, R.; Mariottini, P. Heterologous expression and characterization of mouse spermine oxidase (2003), J. Biol. Chem., 278, 5271-5276.
Organisms: Mus musculus
Protein: Smox (Q99K82)
Natural substrates and products: in mammalian cells, polyamine catabolism seems to be mediated by the activity of two enzymes, PAO and SMO
Substrates and products: fails to act upon spermidine, N1-acetylpolyamines, putrescine and N1-acetylcadaverine; spermine + O2 + H2O -> spermidine + 3-aminopropanal + H2O2
Cofactors: FAD (flavin/mSMO stoichiometry of 1:1)
Inhibitors (-): MDL72527
KM: 0.09 mM for spermine (pH 8.0, 37°C, purified recombinant-tagged form enzyme)
kcat: 4.5 s-1 for spermine (pH 8.0, 37°C, purified recombinant-tagged form enzyme)
Subunits: x * 61852, calculated from sequence; x * 68000, secreted-tagged enzyme form, SDS-PAGE
Molecular weight: 61852 Da (x * 61852, calculated from sequence); 68000 Da (x * 68000, secreted-tagged enzyme form, SDS-PAGE)
pH optimum: 8 (in Na-phosphate buffer)
Cloning: subcloned and expressed in secreted and secreted-tagged forms into Escherichia coli BL21 DE3 cells
Names used: mSMO; spermine oxidase

Pledgie, A.; Huang, Y.; Hacker, A.; Zhang, Z.; Woster, P.M.; Davidson, N.E.; Casero, R.A. Spermine oxidase SMO(PAOh1), not N1-acetylpolyamine oxidase PAO, is the primary source of cytotoxic H2O2 in polyamine analogue-treated human breast cancer cell lines (2005), J. Biol. Chem., 280, 39843-39851.
Organisms: Homo sapiens
Source tissue: breast cancer cell line (the antiproliferative effects of analogue N1,N1-bis(ethyl)norspermine in MDA-MB-231 cells are mediated in part through the production of H2O2 by SMO(PAOh1) and by the export of acetylated polyamines formed by the activity of spermidine/spermine N1-acetyltransferase)
Names used: SMO(PAOh1); spermine oxidase

Järvinen, A.; Grigorenko, N.; Khomutov, A.R.; Hyvönen, M.T.; Uimari, A.; Vepsäläinen, J.; Sinervirta, R.; Keinänen, T.A.; Vujcic, S.; Alhonen, L.; Porter, C.W.; Jänne, J. Metabolic stability of alpha-methylated polyamine derivatives and their use as substitutes for the natural polyamines. (2005), J. Biol. Chem., 280, 6595-6601.
Organisms: Homo sapiens
Substrates and products: alpha-methylspermine + O2 + H2O -> ?; no activity with N1-acetylspermine, spermidine, alpha-methylspermidine. No production of spermidine from bis-alpha-methylspermine, hSMO; spermine + O2 + H2O -> ?
KM: 0.02 mM for spermine (hSMO); 0.034 mM for alpha-methylspermine (without benzyladehyde, kinetic value for the unmethylated end, hSMO); 0.067 mM for alpha-methylspermine (without benzyladehyde, kinetic value for the unmethylated end, hSMO)
Names used: hSMO

Müller, S.; Hunter, K.J.; Walter, R.D. Effect of haloallylamines on polyamine oxidase activity and spermine levels in Ascaris suum (1996), Parasitol. Res., 82, 571-573.
Organisms: Ascaris suum
Inhibitors (-): MDL 72145 inhibited in a time-dependent manner. Half-life under saturation conditions is 0.8 min. MDL 72145 might be a chemical lead compound for the design of new chemotherapeutic agents against nematode infections; MDL 72527 the specific inhibitor of mammalian polyamine oxidase, has no effect on the Ascaris suum enzyme Ascaris suum
Application: medicine the inhibitor MDL 72145 might be a chemical lead compound for the design of new chemotherapeutic agents against nematode infections
Ki (mM): 0.0009 MDL 72145

Goodwin, A.C.; Jadallah, S.; Toubaji, A.; Lecksell, K.; Hicks, J.L.; Kowalski, J.; Bova, G.S.; de Marzo, A.M.; Netto, G.J.; Casero, R.A. Increased spermine oxidase expression in human prostate cancer and prostatic intraepithelial neoplasia tissues (2008), Prostate, 68, 766-772.
Organisms: Homo sapiens
Source tissue: prostate (tissues from patients diagnosed with prostate cancer and prostatic intraepithelial neoplasia exhibit, on average, locally increased spermine oxidase (SMO) expression in regions of prostatic disease and higher overall SMO expression in prostatic epithelial cells compared to healthy individuals)
Names used: spermine oxidase

Tavladoraki, P.; Cervelli, M.; Antonangeli, F.; Minervini, G.; Stano, P.; Federico, R.; Mariottini, P.; Polticelli, F. Probing mammalian spermine oxidase enzyme-substrate complex through molecular modeling, site-directed mutagenesis and biochemical characterization (2011), Amino Acids, 40, 1115-1126.
Organisms: Mus musculus
Protein: Smox (Q99K82)
Natural substrates and products: spermine + O2 + H2O -> spermidine + 3-aminopropanal + H2O2
Substrates and products: spermine + O2 + H2O -> spermidine + 3-aminopropanal + H2O2 (SMO oxidizes the carbon on the exo side of the N5-nitrogen of SPM producing spermidine, 3-aminopropanal, and H2O2)
Cofactors: FAD (dependent on)
Inhibitors (-): N1,N4-bis(2,3-butadienyl)-1,4-butanediamine (i.e. MDL72527, inhibits FAD-containing polyamine oxidases)
KM: 0.021 mM for spermine (mutant K367M, pH 8.5, 25°C); 0.021 mM for spermine (pH 8.5, 25°C, recombinant mutant K367M); 0.242 mM for spermine (wild-type, pH 8.5, 25°C); 0.242 mM for spermine (pH 8.5, 25°C, recombinant wild-type enzyme); 0.53 mM for spermine (mutant H82Q, pH 8.5, 25°C); 0.53 mM for spermine (pH 8.5, 25°C, recombinant mutant H82Q)
kcat: 0.024 s-1 for spermine (mutant H82Q, pH 8.5, 25°C); 0.024 s-1 for spermine (pH 8.5, 25°C, recombinant mutant H82Q); 0.1 s-1 for spermine (mutant K367M, pH 8.5, 25°C); 0.1 s-1 for spermine (pH 8.5, 25°C, recombinant mutant K367M); 3.57 s-1 for spermine (wild-type, pH 8.5, 25°C); 3.57 s-1 for spermine (pH 8.5, 25°C, recombinant wild-type enzyme)
kcat/KM: 0.00000005 mM-1 s-1 for spermine (pH 8.5, 25°C, recombinant mutant H82Q); 0.000005 mM-1 s-1 for spermine (pH 8.5, 25°C, recombinant mutant K367M); 0.000015 mM-1 s-1 for spermine (pH 8.5, 25°C, recombinant wild-type enzyme); 0.00005 mM-1 s-1 for spermine (mutant H82Q, pH 8.5, 25°C); 0.0015 mM-1 s-1 for spermine (wild-type, pH 8.5, 25°C); 0.005 mM-1 s-1 for spermine (mutant K367M, pH 8.5, 25°C)
Function: substrate binding and catalytic mechanism, spermine docking into the active site, CD spectroscopy, structure modelling, overview
Variants: H82E (no catalytic activity); H82E (site-directed mutagenesis, inactive mutant); H82Q (site-directed mutagenesis, the mutant shows highly reduced activity compared to the wild-type enzyme); H82Q (about 300fold decrease in catalytic efficiency); K367M (site-directed mutagenesis, the mutant shows reduced activity compared to the wild-type enzyme); K367M (about 3fold decrease in catalytic efficiency); wild-type and mutant proteins share essentially the same structural properties. The pH-dependency of the catalytic activity of H82Q is essentially unchanged with respect to the wild-type, while a slight shift toward higher pH values is observed for the K367M mutant; T428Y (no catalytic activity); T528Y (site-directed mutagenesis, inactive mutant)
pH optimum: 8.5 (assay at); 8.5 (wild-type and mutant H82Q); 9-9.5 (mutant K367M)
pH range: 6.5-8.5 (recombinant wild-type MmSMO enzymatic activity increases in the pH range, reaching a maximum at pH 8.5 and decreasing for higher pH values)
Temperature optimum: 25 °C (assay at)
Crystal structure: molecular modeling of enzyme and enzyme-spermine complex. Spermine oxidase binds spermine in a similar conformation as that observed in the yeast polyamine oxidase FMS1-spermine complex, with a major role for residues H82 and K367 in substrate binding and catalysis. The enzymesubstrate complex shows an active site pocket with highly polar characteristics
Cloning: expression of His-tagged wild-type and mutant enzymes in Escherichia coli strain BL21(DE3)
Purification: recombinant His-tagged wild-type and mutant enzymes from Escherichia coli strain BL21(DE3) by nickel affinity chromatography
Names used: SMO

Adachi, M.S.; Juarez, P.R.; Fitzpatrick, P.F. Mechanistic studies of human spermine oxidase: kinetic mechanism and pH effects (2010), Biochemistry, 49, 386-392.
Organisms: Homo sapiens
Substrates and products: N1-acetylspermine + O2 + H2O -> spermidine + 3-acetamidopropanal + H2O2; spermine + O2 + H2O -> spermidine + 3-aminopropanal + H2O2
KM: steady-state kinetic pattern is ping-pong. Reduction of SMO by spermine in the absence of oxygen is biphasic. The rate constant for the rapid phase varies with the substrate concentration, with a limiting value k3 of 49 s-1 and an apparent Kd value of 48 microM at pH 8.3. The rate constant for the slow step is independent of the spermine concentration. The kinetics of the oxidative half-reaction depend on the aging time after the spermine and enzyme are mixed in a double-mixing experiment. The results establish the existence of more than one pathway for the reaction of the reduced flavin intermediate with oxygen. The active form of spermine has three charged nitrogens; 0.19 mM for spermine (pH 8.3, 25°C); 0.49-2 mM for N1-acetylspermine (pH 8.3, 25°C)
kcat: 6.6 s-1 for spermine (pH 8.3, 25°C)
kcat/KM: 0.8 mM-1 s-1 for N1-acetylspermine (pH 8.3, 25°C); 37 mM-1 s-1 for spermine (pH 8.3, 25°C)

Cervelli, M.; Bellavia, G.; Fratini, E.; Amendola, R.; Polticelli, F.; Barba, M.; Federico, R.; Signore, F.; Gucciardo, G.; Grillo, R.; Woster, P.; Casero Jr, R.; Mariottini, P. Spermine oxidase (SMO) activity in breast tumor tissues and biochemical analysis of the anticancer spermine analogues BENSpm and CPENSpm (2010), BMC Cancer, 10, 555.
Organisms: Homo sapiens, Mus musculus
Inhibitors (-): bis(ethyl)norspermine (structure modeling analysis of complex formed with SMO) [Homo sapiens]; bis(ethyl)norspermine [Mus musculus]; N,N' -bis(2,3-butadienyl)-1,4-butanediamine (i.e. MDL72527) [Mus musculus]; N1-ethyl-N11-(cyclopropyl)-methyl-4,8-diazaundecane (structure modeling analysis of complex formed with SMO) [Homo sapiens]; N1-ethyl-N11-(cyclopropyl)-methyl-4,8-diazaundecane [Mus musculus]
Ki: 0.063 mM for N,N' -bis(2,3-butadienyl)-1,4-butanediamine (pH 8.5, 25°C) [Mus musculus]; 0.085 mM for N1-ethyl-N11-(cyclopropyl)-methyl-4,8-diazaundecane (pH 8.5, 25°C) [Mus musculus]; 0.38 mM for bis(ethyl)norspermine (pH 8.5, 25°C) [Mus musculus]
Expression: down-regulated (both the expression level of SMO mRNA and SMO enzyme activity are significantly lower in breast cancer samples compared to nontumor samples) [Homo sapiens]
Source tissue: breast cancer cell [Homo sapiens]
Application: medicine (both the expression level of SMO mRNA and SMO enzyme activity are significantly lower in breast cancer samples compared to nontumor samples) [Homo sapiens]